Relations of Homo sapiens CENPQ in Comparative Toxicogenomics Database, through Pathway Commons
Gene-to-gene relations here were derived automatically, often by joining two papers through a shared chemical. They need not mean that one gene acts on the other.

CENPQ has its expression controlled by NOG [PMID 27188386].
CENPQ is affected by 2,3,7,8-tetrachlorodibenzodioxine [PMID 21570461, 22574217]; 5-fluorouracil [PMID 15331170]; Enterolactone [PMID 19167446]; Resveratrol [PMID 19167446]; aflatoxin B1 [PMID 20106945, 27153756]; aflatoxin M1 [PMID 30928695]; all-trans-retinoic acid [PMID 21934132, 33167477]; benzo[a]pyrene [PMID 22228805, 27901495, 32234424]; calcitriol [PMID 21592394]; cisplatin [PMID 27594783]; coumestrol [PMID 19167446]; cyclosporin A [PMID 20106945, 25562108]; dicrotophos [PMID 28302478]; dorsomorphin [PMID 27188386]; ethyl methanesulfonate [PMID 23649840]; formaldehyde [PMID 23649840]; kojic acid [PMID 16595896]; methyl methanesulfonate [PMID 23649840]; perfluorooctane-1-sulfonic acid [PMID 27153767]; progesterone [PMID 18070364]; sunitinib [PMID 31533062]; testosterone [PMID 21592394]; thimerosal [PMID 27188386]; trichostatin A [PMID 26272509, 27188386]; valproic acid [PMID 23179753, 27188386, 29154799].
CENPQ is affected by vorinostat [PMID 27188386].